# atg-5-atg-12-atg-16.2 complex
Organism: Caenorhabditis elegans
Complex Portal accession: CPX-3866

Essential for autophagy during nutrient deprivation, a catabolic process that sequesters undesired cellular material into autophagosomes for delivery to lysosomes for degradation. Promotes autophagosome formation playing a role in the recruitment of lipidated lgg-1 (Q09490) to the autophagosome membrane. Also required for the nucleation of lgg-1 positive autophagosomes. Essential for autophagy during nutrient deprivation, a catabolic process that sequesters undesired cellular material into autophagosomes for delivery to lysosomes for degradation. May promote autophagosome formation. Specifically, functions as an E3-like enzyme in the lgg-1 conjugation system. The atg-5-atg-12-atg-16.1 (CPX-3865), atg-5-atg-12-atg-16.2 (CPX-3866) and atg-5-atg-12-atg-16.1-atg-16.2 (CPX-3863) complexes target the autophagic membrane via the atg-5-atg-16.1 and/or atg-5-atg-16.2 complex moieties and then recruits an atg-3:lgg-1 thioester intermediate via the interaction between atg-3 (Q9N369) and atg-12/lgg-3 (Q10931). The ATG12-ATG5 complex (CPX-3864) conjugate facilitates the transfer reaction of lgg-1 (Q09490) from atg-3 to phosphatidylethanolamine (PE) through a reorganization of the catalytic centre of the E2-like enzyme atg-3 (Q9N369). The C-terminal glycine of lgg-1 is then conjugated to the amine moiety of PE. The roles of atg-16.1 (Q19124) and atg-16.2 (Q09406), which have no E3-like activity appears to be to target the ATG12-ATG5 conjugate to the autophagic membranes. lgg-1-PE/ATG12-ATG5 complexes form homogeneous oligomers, comprising two to four subunits. Atg-16.1 and/or atg-16.2 may then act to reorganize lgg-1-PE/ATG12-ATG5 oligomers to form a continuous, flat protein layer with meshwork-like architecture on membranes.

Gene Ontology: phagophore assembly site membrane (GO:0034045); macroautophagy (GO:0016236); Atg12-Atg5-Atg16 complex (GO:0034274); autophagosome assembly (GO:0000045)

Components:
- atg-16.2 (Autophagic-related protein 16.2, UniProt Q09406)
- lgg-3 (Ubiquitin-like protein atg-12, UniProt Q10931)
- atg-5 (Autophagy-related protein 5, UniProt Q3V5I7)

Evidence: biological system reconstruction evidence based on inference from background scientific knowledge used in manual assertion (ECO:0005547)
References: PMID 24185444